Distinct signaling pathways induced by rhTum and rhEndo
Human tumstatin and human endostatin exhibit distinct antiangiogenic activities mediated by αvβ3 and α5β1 integrins. Akulapalli Sudhakar, et al. Proc Natl Acad Sci U S A. 2003 Apr 15;100(8):4766-4771. PMC153630, F6

Schematic illustration of distinct signaling pathways induced by rhTum and rhEndo. rhTum binds to αvβ3 integrin, whereas rhEndo binds to α5β1 integrin. Both rhEndo and rhTum inhibit phosphorylation of FAK (yellow). Downstream of FAK, rhTum inhibits the PI3-K/Akt/mTOR/4EBP1 pathway, resulting in inhibition of endothelial protein synthesis and proliferation. MAP kinase pathways are not affected by rhTum. In contrast, inhibition of FAK activation by rhEndo binding to α5β1 integrin leads to inhibition of ERK1/p38 MAP kinase pathways with no effect on PI3-K/Akt/mTOR/4EBP1 pathways, resulting in inhibition of endothelial cell migration.
